choline degradation I

Organisms with evidence: Hordeum vulgare
Source: PlantCyc 17.0

Identifier: CHOLINE-BETAINE-ANA-PWY
Pathway class: Choline Degradation
References: PMID 3290197, 12107149, 21769646, 18429940, 7888620

Summary:
General Background Bacteria and plants often accumulates choline, since it can easily be converted to glycine betaine, a common osmoprotectant. Many organisms can also use choline as a sole source for both carbon and nitrogen by catabolizing it via glycine betaine [PMID 3290197, 6406829] (see glycine betaine degradation I). While the conversion of choline to glycine betaine for the purpose of accumulating the latter as an osmoprotectant is considered biosynthetic (see glycine betaine biosynthesis I (Gram-negative bacteria), glycine betaine biosynthesis II (Gram-positive bacteria), and glycine betaine biosynthesis III (plants)), the conversion of choline to glycine betaine for the purpose of further catabolism should be considered as a choline degradation pathway. Two such pathways have been demonstrated: Certain Gram-negative bacteria such as Synrhizobium meliloti, as well as some plants, degrade choline to glycine betaine using a combination of two different dehydrogenases (this pathway), while certain Gram-positive bacteria, as well as certain fungi, achieve this by the activity of a single enzyme, choline oxidase (see choline degradation II). About This Pathway The conversion of choline to glycine betaine in this pathway is performed by the action of two dehydrogenases. Choline dehydrogenase converts choline to betaine aldehyde, while betaine aldehyde dehydrogenase converts the aldehyde to glycine betaine. It has been proposed that choline degradation in R. meliloti can be used as a mechanism for osmoregulation. When the bacteria grow at normal osmolarity conditions, they degrade choline, using it as a carbon and nitrogen source. However, under inhibiting osmotical conditions, enzyme activities that lead to glycine betaine degradation decrease, while enzyme activities that convert choline to glycine betaine either remain constant or increase. In this way, a high concentration of glycine betaine can be maintained in osmotically stressed cells [PMID 3290197]. Similarly, while Pseudomonas aeruginosa catabolizes both choline and glycine betaine under low osmolarity conditions, it accumulates the latter under high osmolarity, presumably by down regulating the enzyme glycine betaine transmethylase, which converts glycine betaine to N,N-dimethylglycine (DMG), while maintaining the activity of the enzymes of this pathway [PMID 12107149]. In the plant Hordeum vulgare the formation and accumulation of glycine betaine via choline degradation was studied under salt and low temperature stress conditions [PMID 21769646]. GB accumulation increased under salt stress. The first step is catalyzed by peroxisomal choline monooxygenase (CMO) which converts choline to glycine betaine with NADPH as the co-factor. In barley, interestingly, this enzyme's localization is restricted to perioxisomes whereas in spinach and other higher plants it is localized in the chloroplast. Plant choline degradation pathways differ from bacterial pathways primarily due to the cellular localization of the two enzymes [PMID 18429940]. This in turn determines how and when the enzymes are regulated under stress conditions and during recycling of compounds. Expression pattern of the two enzymes, CMO and betaine aldehyde dehydrogenase (BADH), varied; CMO was abundant in leaves and BADH was abundant in awn and florets [PMID 7888620]. As many plants do not synthesis GB, studies are underway to find out how and where this compound is produced, transported and degraded [PMID 21793308, 17924116] so effective bioengineering strategies can be worked out.

Steps:
1. choline + an oxidized electron carrier <=> betaine aldehyde + a reduced two electron carrier (EC 1.1.99.1; CHD-RXN)
   enzyme: choline monooxygenase [Hordeum vulgare], encoded by CMO; evidence: PMID 21769646. Note: A cDNA clone was isolated from Hordeum vulgare seedlings. The youngest leaves of seedlings were treated to abiotic stress and used for RNA extraction. The cDNA encoded a gene that shared identity with choline monooxygenases (CMO) of higher plants. Subcellular fractionation showed that the barley CMO was localized to peroxisomes. The expression analysis indicated more abundance in leaves, unlike betaine aldehyde dehydrogenase which was more abundant in awns and florets. Choline oxidation in GB synthesis is mediated by a peroxisomal NADPH-dependent choline monooxygenase in barley.
2. betaine aldehyde + NAD+ + H2O <=> 2 H+ + glycine betaine + NADH (EC 1.2.1.8; BADH-RXN)
   enzyme: betaine aldehyde dehydrogenase [Spinacia oleracea], encoded by G-2302; evidence: PMID 3377756, 2712575, 2320587. Note: There are two isozymes of betaine aldehyde dehydrogenase (BADH) in spinach, the cytosolic and the chloroplastic BADH. The chloroplast BADH is the major isozyme. It is encoded by a single nuclear gene which has two alleles across spinach collections. The isozyme may thus exist as a homo-dimer or a hetero-dimer. The two forms could not be distinguished by molecular weight, however they differ by electronic charge. The expression of the chloroplast BADH is induced by salt stress.
   enzyme: betaine aldehyde dehydrogenase [Hordeum vulgare], encoded by BADH. Note: A cDNA clone was isolated from Hordeum vulgare tissues. The cDNA was recombinantly expressed in transgenic tobacco. The cDNA encoded a protein with homology to betaine aldehyde dehyrogenase (BADH) enzymes. Expression studies showed an 8-fold increase in transcripts in leaves and a two fold increase in roots when grown under salt stress [PMID 7888620].
   enzyme: betaine aldehyde dehydrogenase [Arabidopsis thaliana], encoded by ALDH10A9 (AT3G48170); located in peroxisome; evidence: PMID 21053011. Note: ALDH10A9 encodes a protein that can function as a betaine aldehyde dehydrogenase and an aminoaldehyde dehydrogenase in vitro. The C-terminal amino acids of this protein direct GFP to the peroxisome suggesting that ALDH10A9 accumulates in this organelle. ALDH10A9 transcript levels rise in response to ABA, NaCl, chilling, methyl viologen, and dehydration stress. The enzyme can catalyze the formation of 3-aminopropanal in vitro, but there are still questions about whether Arabidopsis thaliana makes this protective compound under natural conditions. ALDH10A9 may be involved in oxidizing aminoaldehydes formed through polyamine metabolism. in planta.

Genes (4): CMO, G-2302, BADH, ALDH10A9
